Organism: Homo sapiens

Regulation collected from pathway and interaction resources:
EZH2 (Histone-lysine N-methyltransferase EZH2) represses transcription of [this gene product] [TransmiR; PMID 25264103, 25542019, 25595591, 25890085, 27272214]
SP1 (Transcription factor Sp1) inhibits (majority of sources) or activates [this gene product] [TransmiR; PMID 24627491, 24830600, 27550813]
ZEB1 (Zinc finger E-box-binding homeobox 1) represses transcription of [this gene product] [TransmiR; PMID 18829540, 22908280, 25178837]
GRHL2 (Grainyhead-like protein 2 homolog) induces transcription of [this gene product] [TransmiR; PMID 26887977, 26933170]
HDAC1 (Histone deacetylase 1) represses transcription of [this gene product] [TransmiR; PMID 24830600, 25279705]
HDAC2 (Histone deacetylase 2) represses transcription of [this gene product] [TransmiR; PMID 23975430, 24174534]
SNAI2 (Zinc finger protein SNAI2) represses transcription of [this gene product] [TransmiR; PMID 22370643, 23447531]
TP73 (Tumor protein p73) induces transcription of [this gene product] [TransmiR; PMID 21917857, 25972084]
ZEB2 (Zinc finger E-box-binding homeobox 2) represses transcription of [this gene product] [TransmiR; PMID 18829540, 22908280]
AKT2 (RAC-beta serine/threonine-protein kinase) regulates transcription of [this gene product] [TransmiR; PMID 22809628]
ASCL2 (Achaete-scute homolog 2) represses transcription of [this gene product] [TransmiR; PMID 25371200]
BMP4 (Bone morphogenetic protein 4) induces transcription of [this gene product] [TransmiR; PMID 20621051]
DDX53 (Probable ATP-dependent RNA helicase DDX53) represses transcription of [this gene product] [TransmiR; PMID 24174534]
DNMT1 (DNA (cytosine-5)-methyltransferase 1) represses transcription of [this gene product] [TransmiR; PMID 25595591]
E2F3 (Transcription factor E2F3) represses transcription of [this gene product] [TransmiR; PMID 27027446]
EED (Polycomb protein EED) represses transcription of [this gene product] [TransmiR; PMID 25264103]
EGR1 (Early growth response protein 1) regulates transcription of [this gene product] [TransmiR; PMID 20811575]
ELK1 (ETS domain-containing protein Elk-1) represses transcription of [this gene product] [TransmiR; PMID 24072701]
ETV4 (ETS translocation variant 4) induces transcription of [this gene product] [TransmiR; PMID 24072701]
FOXF2 (Forkhead box protein F2) represses transcription of [this gene product] [TransmiR; PMID 25798833]
FOXM1 (Forkhead box protein M1) represses transcription of [this gene product] [TransmiR; PMID 24918286]
GATA3 (Trans-acting T-cell-specific transcription factor GATA-3) represses transcription of [this gene product] [TransmiR; PMID 21403400]
GEMIN2 (Gem-associated protein 2) represses transcription of [this gene product] [TransmiR; PMID 18829540]
HDAC4 (Histone deacetylase 4) represses transcription of [this gene product] [TransmiR; PMID 24830600]
HNF4A (Hepatocyte nuclear factor 4-alpha) induces transcription of [this gene product] [TransmiR; PMID 24766136]
JUN (Transcription factor Jun) represses transcription of [this gene product] [TransmiR; PMID 27550813]
KDM5B (Lysine-specific demethylase 5B) represses transcription of [this gene product] [TransmiR; PMID 23759590]
KLF4 (Krueppel-like factor 4) induces transcription of [this gene product] [TransmiR; PMID 26341629]
KLF5 (Krueppel-like factor 5) induces transcription of [this gene product] [TransmiR; PMID 24126055]
MYB (Transcriptional activator Myb) induces transcription of [this gene product] [TransmiR; PMID 24067373]
NFKB1 (Nuclear factor NF-kappa-B p105 subunit) induces transcription of [this gene product] [TransmiR; PMID 23565224]
PELP1 (Proline-, glutamic acid- and leucine-rich protein 1) represses transcription of [this gene product] [TransmiR; PMID 23975430]
RELA (Transcription factor p65) induces transcription of [this gene product] [TransmiR; PMID 26433127]
SCAF11 (Protein SCAF11) represses transcription of [this gene product] [TransmiR; PMID 18829540]
SIX1 (Homeobox protein SIX1) represses transcription of [this gene product] [TransmiR; PMID 22286765]
SMAD3 (SMAD family member 3) induces transcription of [this gene product] [TransmiR; PMID 22020340]
SNAI1 (Zinc finger protein SNAI1) represses transcription of [this gene product] [TransmiR; PMID 25178837]
TGFB1 (Transforming growth factor beta-1 proprotein) represses transcription of [this gene product] [TransmiR; PMID 18698484]
TP53 (Cellular tumor antigen p53) induces transcription of [this gene product] [TransmiR; PMID 21518799]
TP63 (Tumor protein 63) induces transcription of [this gene product] [TransmiR; PMID 21917857]
TWIST1 (Twist-related protein 1) represses transcription of [this gene product] [TransmiR; PMID 20473948]

Target: hsa-miR-200b-3p
Identifier: MIMAT0000318